Siroheme biosynthesis in Pseudomonas fluorescens (strain ATCC BAA-477 / NRRL B-23932 / Pf-5)

Class: Porphyrin-containing compound metabolism

Sub-pathway: precorrin-2 from uroporphyrinogen III
Step 1 of 1: Siroheme synthase, gene cysG (PFL_3875), UniProt Q4K9V8, EC 2.1.1.107, 1.3.1.76, 4.99.1.4
  uroporphyrinogen III + 2 S-adenosyl-L-methionine = precorrin-2 + 2 S-adenosyl-L-homocysteine + H(+) [RHEA:32459]
  precorrin-2 + NAD(+) = sirohydrochlorin + NADH + 2 H(+) [RHEA:15613]
  siroheme + 2 H(+) = sirohydrochlorin + Fe(2+) [RHEA:24360]
  Function: Multifunctional enzyme that catalyzes the SAM-dependent methylations of uroporphyrinogen III at position C-2 and C-7 to form precorrin-2 via precorrin-1. Then it catalyzes the NAD-dependent ring dehydrogenation of precorrin-2 to yield sirohydrochlorin. Finally, it catalyzes the ferrochelation of sirohydrochlorin to yield siroheme.
  Evidence for the pathway: by sequence model

Sub-pathway: sirohydrochlorin from precorrin-2
Step 1 of 1: Siroheme synthase, gene cysG (PFL_3875), UniProt Q4K9V8, EC 2.1.1.107, 1.3.1.76, 4.99.1.4
  uroporphyrinogen III + 2 S-adenosyl-L-methionine = precorrin-2 + 2 S-adenosyl-L-homocysteine + H(+) [RHEA:32459]
  precorrin-2 + NAD(+) = sirohydrochlorin + NADH + 2 H(+) [RHEA:15613]
  siroheme + 2 H(+) = sirohydrochlorin + Fe(2+) [RHEA:24360]
  Function: Multifunctional enzyme that catalyzes the SAM-dependent methylations of uroporphyrinogen III at position C-2 and C-7 to form precorrin-2 via precorrin-1. Then it catalyzes the NAD-dependent ring dehydrogenation of precorrin-2 to yield sirohydrochlorin. Finally, it catalyzes the ferrochelation of sirohydrochlorin to yield siroheme.
  Evidence for the pathway: by sequence model

Sub-pathway: siroheme from sirohydrochlorin
Step 1 of 1: Siroheme synthase, gene cysG (PFL_3875), UniProt Q4K9V8, EC 2.1.1.107, 1.3.1.76, 4.99.1.4
  uroporphyrinogen III + 2 S-adenosyl-L-methionine = precorrin-2 + 2 S-adenosyl-L-homocysteine + H(+) [RHEA:32459]
  precorrin-2 + NAD(+) = sirohydrochlorin + NADH + 2 H(+) [RHEA:15613]
  siroheme + 2 H(+) = sirohydrochlorin + Fe(2+) [RHEA:24360]
  Evidence for the pathway: by sequence model
